Transport systems of one family in the Transporter Classification Database (Putative transport proteins).

Latent membrane protein-1, LMP1 of 386 aas with 6 N-terminal TMSs. Epstein-Barr Virus LMP1 modulates the CD63 interactome (Cheerathodi et al. 2021). CD63 proximal interacting proteins comprise the network of partners required for endocytic trafficking and extracellular vesicle cargo sorting, formation, and secretion (Cheerathodi et al. 2021).
Example: LMP1 of Epstein-Barr virus (EBV)
Protein: LMP1 (P03230) - Latent membrane protein 1 - Epstein-Barr virus (strain B95-8) (HHV-4) (Human herpesvirus 4) - 6 TMS - Host cell membrane / Multi-pass membrane protein
Structures: 1CZY

LMP1 of 561 aas and 6 N-terminal TMSs
Example: LMP1 of Macaca arctoides gammaherpesvirus 1
Protein: AYA49873.1 - hypothetical protein - Macaca arctoides gammaherpesvirus 1 - 6 TMS

Latent membrane protein 2, LMP2, of 497 aas and 12 TMSs. Isoform LMP2A maintains EBV latent infection of B-lymphocyte, by preventing lytic reactivation of the virus in response to surface immunoglobulin (sIg) cross-linking. It acts like a dominant negative inhibitor of the sIg-associated protein tyrosine kinases, LYN and SYK. It also blocks translocation of the B-cell antigen receptor (BCR) into lipid rafts, preventing the subsequent signaling and accelerated internalization of the BCR upon BCR cross-linking. It serves as a molecular scaffold to recruit SYK, LYN and E3 protein-ubiquitin ligases, such as ITCH and NEDD4L, leading to ubiquitination and potential degradation of both tyrosine kinases. It possesses a constitutive signaling activity in non-transformed cells, inducing bypass of normal B lymphocyte developmental checkpoints allowing immunoglobulin-negative cells to colonize peripheral lymphoid organs (Cen and Longnecker 2015).
Example: LMP2 of Epstein-Barr virus (strain B95-8) (HHV-4) (Human herpesvirus 4)
Protein: LMP2 (P13285) - Latent membrane protein 2 - Epstein-Barr virus (strain B95-8) (HHV-4) (Human herpesvirus 4) - 12 TMS - Host endomembrane system / Multi-pass membrane protein
Structures: 1UXS, 1UXW, 2JO9, 3BVN, 3REW, 5GRD, 5GRG, 5GSD

Callitrichine, C7. of 413 aas and 12 TMSs.
Example: Callitrichine of gammaherpesvirus 3 (Marmoset lymphocryptovirus)
Protein: Q8BEN9 - C7 - Callitrichine gammaherpesvirus 3 (Marmoset lymphocryptovirus) - 12 TMS

The entry described above is The Viral Latent Membrane Protein (VLMP) Family (TC 9.B.387).